Regulated entity: NCAPH2
Type: protein
Organism: Homo sapiens
Identifier: Q6IBW4
Protein name: Condensin-2 complex subunit H2

Curated causal relations that act on it:
- PLK1 (Serine/threonine-protein kinase PLK1) up-regulates the activity of NCAPH2 by phosphorylation at Ser288 (ESRSPQQsAALPRRY).
  Evidence (PMID 28717250; Homo sapiens): Plk1 phosphorylation of CAP-H2 at Ser288 is required for the accumulation of CAP-H2 and accurate chromosomal condensation during prophase.